Organism: Escherichia coli K-12 MG1655

Pathways:
phospholipid biosynthesis CL(15:0cyclo/17:0cycw7c/17:0cycw7c/19:0cycv8c) (PW001155); phospholipid biosynthesis CL(15:0cyclo/17:0cycw7c/18:1(9Z)/17:0cycw7c) (PW001156); phospholipid biosynthesis CL(15:0cyclo/17:0cycw7c/18:1(9Z)/18:1(9Z)) (PW001157); phospholipid biosynthesis CL(15:0cyclo/17:0cycw7c/19:0cycv8c/17:0cycw7c) (PW001158); phospholipid biosynthesis CL(15:0cyclo/18:1(9Z)/14:0/15:0cyclo) (PW001159); phospholipid biosynthesis CL(15:0cyclo/18:1(9Z)/14:0/18:1(9Z)) (PW001160); phospholipid biosynthesis CL(15:0cyclo/18:1(9Z)/15:0cyclo/14:0) (PW001161); phospholipid biosynthesis CL(15:0cyclo/18:1(9Z)/15:0cyclo/17:0cycw7c) (PW001162); phospholipid biosynthesis CL(15:0cyclo/18:1(9Z)/15:0cyclo/18:1(9Z)) (PW001163); phospholipid biosynthesis CL(15:0cyclo/18:1(9Z)/15:0cyclo/19:0cycv8c) (PW001164); phospholipid biosynthesis CL(15:0cyclo/18:1(9Z)/16:0/16:0) (PW001165); phospholipid biosynthesis CL(15:0cyclo/18:1(9Z)/16:0/18:1(9Z)) (PW001166); phospholipid biosynthesis CL(15:0cyclo/18:1(9Z)/16:1(9Z)/16:1(9Z)) (PW001167); phospholipid biosynthesis CL(15:0cyclo/18:1(9Z)/16:1(9Z)/18:1(9Z)) (PW001168); phospholipid biosynthesis CL(15:0cyclo/18:1(9Z)/17:0cycw7c/15:0cyclo) (PW001169); phospholipid biosynthesis CL(15:0cyclo/18:1(9Z)/17:0cycw7c/17:0cycw7c) (PW001170); phospholipid biosynthesis CL(15:0cyclo/18:1(9Z)/17:0cycw7c/18:1(9Z)) (PW001171); phospholipid biosynthesis CL(15:0cyclo/18:1(9Z)/18:1(9Z)/14:0) (PW001172); phospholipid biosynthesis CL(15:0cyclo/18:1(9Z)/18:1(9Z)/15:0cyclo) (PW001173); phospholipid biosynthesis CL(15:0cyclo/18:1(9Z)/18:1(9Z)/16:0) (PW001174); phospholipid biosynthesis CL(15:0cyclo/18:1(9Z)/18:1(9Z)/16:1(9Z)) (PW001175); phospholipid biosynthesis CL(15:0cyclo/18:1(9Z)/18:1(9Z)/17:0cycw7c) (PW001176); phospholipid biosynthesis CL(15:0cyclo/18:1(9Z)/18:1(9Z)/18:1(9Z)) (PW001177); phospholipid biosynthesis CL(15:0cyclo/18:1(9Z)/18:1(9Z)/19:0cycv8c) (PW001178); phospholipid biosynthesis CL(15:0cyclo/18:1(9Z)/19:0cycv8c/15:0cyclo) (PW001179); phospholipid biosynthesis CL(15:0cyclo/18:1(9Z)/19:0cycv8c/18:1(9Z)) (PW001180); phospholipid biosynthesis CL(15:0cyclo/18:1(9Z)/19:0cycv8c/19:0cycv8c) (PW001181); phospholipid biosynthesis CL(15:0cyclo/19:0cycv8c/14:0/15:0cyclo) (PW001182); phospholipid biosynthesis CL(15:0cyclo/19:0cycv8c/14:0/19:0cycv8c) (PW001183); phospholipid biosynthesis CL(15:0cyclo/19:0cycv8c/15:0cyclo/14:0) (PW001184); phospholipid biosynthesis CL(15:0cyclo/19:0cycv8c/15:0cyclo/17:0cycw7c) (PW001187); phospholipid biosynthesis CL(15:0cyclo/19:0cycv8c/15:0cyclo/19:0cycv8c) (PW001188); phospholipid biosynthesis CL(15:0cyclo/19:0cycv8c/16:0/16:0) (PW001189); phospholipid biosynthesis CL(15:0cyclo/19:0cycv8c/16:0/19:0cycv8c) (PW001190); phospholipid biosynthesis CL(15:0cyclo/19:0cycv8c/16:1(9Z)/16:1(9Z)) (PW001191); phospholipid biosynthesis CL(15:0cyclo/19:0cycv8c/16:1(9Z)/19:0cycv8c) (PW001192); phospholipid biosynthesis CL(15:0cyclo/19:0cycv8c/17:0cycw7c/15:0cyclo) (PW001193); phospholipid biosynthesis CL(15:0cyclo/19:0cycv8c/17:0cycw7c/17:0cycw7c) (PW001195); phospholipid biosynthesis CL(15:0cyclo/19:0cycv8c/18:1(9Z)/18:1(9Z)) (PW001196); phospholipid biosynthesis CL(15:0cyclo/19:0cycv8c/18:1(9Z)/19:0cycv8c) (PW001197); phospholipid biosynthesis CL(15:0cyclo/19:0cycv8c/19:0cycv8c/14:0) (PW001198); phospholipid biosynthesis CL(15:0cyclo/19:0cycv8c/19:0cycv8c/15:0cyclo) (PW001199); phospholipid biosynthesis CL(15:0cyclo/19:0cycv8c/19:0cycv8c/16:0) (PW001200); phospholipid biosynthesis CL(15:0cyclo/19:0cycv8c/19:0cycv8c/16:1(9Z)) (PW001201); phospholipid biosynthesis CL(15:0cyclo/19:0cycv8c/19:0cycv8c/18:1(9Z)) (PW001202); phospholipid biosynthesis CL(15:0cyclo/19:0cycv8c/19:0cycv8c/19:0cycv8c) (PW001203); phospholipid biosynthesis CL(16:0/14:0/14:0/14:0) (PW001204); phospholipid biosynthesis CL(16:0/14:0/14:0/16:0) (PW001205); phospholipid biosynthesis CL(16:0/14:0/14:0/16:1(9Z)) (PW001206); phospholipid biosynthesis CL(16:0/14:0/14:0/18:1(9Z)) (PW001207); phospholipid biosynthesis CL(16:0/14:0/14:0/19:0cycv8c) (PW001208); phospholipid biosynthesis CL(16:0/14:0/16:0/14:0) (PW001209); phospholipid biosynthesis CL(16:0/14:0/16:1(9Z)/14:0) (PW001213); phospholipid biosynthesis CL(16:0/14:0/16:1(9Z)/16:1(9Z)) (PW001214); phospholipid biosynthesis CL(16:0/14:0/17:0cycw7c/17:0cycw7c) (PW001215); phospholipid biosynthesis CL(16:0/14:0/18:1(9Z)/14:0) (PW001216); phospholipid biosynthesis CL(16:0/14:0/18:1(9Z)/18:1(9Z)) (PW001217); phospholipid biosynthesis CL(16:0/14:0/19:0cycv8c/14:0) (PW001218); phospholipid biosynthesis CL(16:0/14:0/19:0cycv8c/19:0cycv8c) (PW001219); phospholipid biosynthesis CL(16:0/15:0cyclo/14:0/15:0cyclo) (PW001220); phospholipid biosynthesis CL(16:0/15:0cyclo/15:0cyclo/14:0) (PW001221); phospholipid biosynthesis CL(16:0/15:0cyclo/15:0cyclo/16:1(9Z)) (PW001222); phospholipid biosynthesis CL(16:0/15:0cyclo/15:0cyclo/17:0cycw7c) (PW001223); phospholipid biosynthesis CL(16:0/15:0cyclo/15:0cyclo/18:1(9Z)) (PW001224); phospholipid biosynthesis CL(16:0/15:0cyclo/15:0cyclo/19:0cycv8c) (PW001225); phospholipid biosynthesis CL(16:0/15:0cyclo/16:0/16:0) (PW001226); phospholipid biosynthesis CL(16:0/15:0cyclo/16:0/16:1(9Z)) (PW001227); phospholipid biosynthesis CL(16:0/15:0cyclo/16:0/17:0cycw7c) (PW001228); phospholipid biosynthesis CL(16:0/15:0cyclo/16:0/18:1(9Z)) (PW001229); phospholipid biosynthesis CL(16:0/15:0cyclo/16:0/19:0cycv8c) (PW001230); phospholipid biosynthesis CL(16:0/15:0cyclo/16:1(9Z)/15:0cyclo) (PW001231); phospholipid biosynthesis CL(16:0/15:0cyclo/16:1(9Z)/16:0) (PW001232); phospholipid biosynthesis CL(16:0/15:0cyclo/16:1(9Z)/16:1(9Z)) (PW001235); phospholipid biosynthesis CL(16:0/15:0cyclo/17:0cycw7c/15:0cyclo) (PW001236); phospholipid biosynthesis CL(16:0/15:0cyclo/17:0cycw7c/16:0) (PW001237); phospholipid biosynthesis CL(16:0/15:0cyclo/17:0cycw7c/17:0cycw7c) (PW001238); phospholipid biosynthesis CL(16:0/15:0cyclo/18:1(9Z)/15:0cyclo) (PW001239); phospholipid biosynthesis CL(16:0/15:0cyclo/18:1(9Z)/16:0) (PW001242); phospholipid biosynthesis CL(16:0/15:0cyclo/18:1(9Z)/18:1(9Z)) (PW001243); phospholipid biosynthesis CL(16:0/15:0cyclo/19:0cycv8c/15:0cyclo) (PW001245); phospholipid biosynthesis CL(16:0/15:0cyclo/19:0cycv8c/16:0) (PW001246); phospholipid biosynthesis CL(16:0/15:0cyclo/19:0cycv8c/19:0cycv8c) (PW001247); phospholipid biosynthesis CL(16:0/16:0/14:0/14:0) (PW001250); phospholipid biosynthesis CL(16:0/16:0/14:0/16:1(9Z)) (PW001252); phospholipid biosynthesis CL(16:0/16:0/14:0/17:0cycw7c) (PW001254); phospholipid biosynthesis CL(16:0/16:0/14:0/18:1(9Z)) (PW001255); phospholipid biosynthesis CL(16:0/16:0/14:0/19:0cycv8c) (PW001256); phospholipid biosynthesis CL(16:0/16:0/16:0/17:0cycw7c) (PW001257); phospholipid biosynthesis CL(16:0/16:0/16:0/18:1(9Z)) (PW001258); phospholipid biosynthesis CL(16:0/16:0/16:0/19:0cycv8c) (PW001259); phospholipid biosynthesis CL(16:0/16:0/16:1(9Z)/14:0) (PW001260); phospholipid biosynthesis CL(16:0/16:0/16:1(9Z)/15:0cyclo) (PW001261); phospholipid biosynthesis CL(16:0/16:0/16:1(9Z)/16:0) (PW001264); phospholipid biosynthesis CL(16:0/16:0/16:1(9Z)/16:1(9Z)) (PW001265); phospholipid biosynthesis CL(16:0/16:0/16:1(9Z)/17:0cycw7c) (PW001267); phospholipid biosynthesis CL(16:0/16:0/16:1(9Z)/18:1(9Z)) (PW001268); phospholipid biosynthesis CL(16:0/16:0/16:1(9Z)/19:0cycv8c) (PW001269); phospholipid biosynthesis CL(16:0/16:0/17:0cycw7c/14:0) (PW001270); phospholipid biosynthesis CL(16:0/16:0/17:0cycw7c/15:0cyclo) (PW001271); phospholipid biosynthesis CL(16:0/16:0/17:0cycw7c/16:0) (PW001272); phospholipid biosynthesis CL(16:0/16:0/17:0cycw7c/16:1(9Z)) (PW001273); phospholipid biosynthesis CL(16:0/16:0/17:0cycw7c/17:0cycw7c) (PW001274); phospholipid biosynthesis CL(16:0/16:0/17:0cycw7c/18:1(9Z)) (PW001277); phospholipid biosynthesis CL(16:0/16:0/17:0cycw7c/19:0cycv8c) (PW001278); phospholipid biosynthesis CL(16:0/16:0/18:1(9Z)/14:0) (PW001266); phospholipid biosynthesis CL(16:0/16:0/18:1(9Z)/15:0cyclo) (PW001279); phospholipid biosynthesis CL(16:0/16:0/18:1(9Z)/16:0) (PW001280); phospholipid biosynthesis CL(16:0/16:0/18:1(9Z)/16:1(9Z)) (PW001281); phospholipid biosynthesis CL(16:0/16:0/18:1(9Z)/17:0cycw7c) (PW001282); phospholipid biosynthesis CL(16:0/16:0/18:1(9Z)/18:1(9Z)) (PW001283); phospholipid biosynthesis CL(16:0/16:0/18:1(9Z)/19:0cycv8c) (PW001284); phospholipid biosynthesis CL(16:0/16:0/19:0cycv8c/14:0) (PW001285); phospholipid biosynthesis CL(16:0/16:0/19:0cycv8c/15:0cyclo) (PW001286); phospholipid biosynthesis CL(16:0/16:0/19:0cycv8c/16:0) (PW001287); phospholipid biosynthesis CL(16:0/16:0/19:0cycv8c/16:1(9Z)) (PW001288); phospholipid biosynthesis CL(16:0/16:0/19:0cycv8c/17:0cycw7c) (PW001289); phospholipid biosynthesis CL(16:0/16:0/19:0cycv8c/18:1(9Z)) (PW001290); phospholipid biosynthesis CL(16:0/16:1(9Z)/14:0/14:0) (PW001293); phospholipid biosynthesis CL(16:0/16:1(9Z)/14:0/16:0) (PW001294); phospholipid biosynthesis CL(16:0/16:1(9Z)/14:0/16:1(9Z)) (PW001295); phospholipid biosynthesis CL(16:0/16:1(9Z)/16:0/14:0) (PW001296); phospholipid biosynthesis CL(16:0/16:1(9Z)/16:0/16:1(9Z)) (PW001297); phospholipid biosynthesis CL(16:0/16:1(9Z)/16:0/17:0cycw7c) (PW001303); phospholipid biosynthesis CL(16:0/16:1(9Z)/16:0/18:1(9Z)) (PW001305); phospholipid biosynthesis CL(16:0/16:1(9Z)/16:0/19:0cycv8c) (PW001306); phospholipid biosynthesis CL(16:0/16:1(9Z)/16:1(9Z)/14:0) (PW001307); phospholipid biosynthesis CL(16:0/16:1(9Z)/16:1(9Z)/16:0) (PW001308); phospholipid biosynthesis CL(16:0/16:1(9Z)/16:1(9Z)/16:1(9Z)) (PW001311); phospholipid biosynthesis CL(16:0/16:1(9Z)/16:1(9Z)/17:0cycw7c) (PW001312); phospholipid biosynthesis CL(16:0/16:1(9Z)/16:1(9Z)/18:1(9Z)) (PW001313); phospholipid biosynthesis CL(16:0/16:1(9Z)/17:0cycw7c/16:0) (PW001315); phospholipid biosynthesis CL(16:0/16:1(9Z)/17:0cycw7c/16:1(9Z)) (PW001325); phospholipid biosynthesis CL(16:0/16:1(9Z)/17:0cycw7c/17:0cycw7c) (PW001327); phospholipid biosynthesis CL(16:0/16:1(9Z)/18:1(9Z)/16:0) (PW001328); phospholipid biosynthesis CL(16:0/16:1(9Z)/18:1(9Z)/16:1(9Z)) (PW001329); phospholipid biosynthesis CL(16:0/16:1(9Z)/18:1(9Z)/18:1(9Z)) (PW001330); phospholipid biosynthesis CL(16:0/16:1(9Z)/19:0cycv8c/16:0) (PW001335); phospholipid biosynthesis CL(16:0/16:1(9Z)/19:0cycv8c/16:1(9Z)) (PW001336); phospholipid biosynthesis CL(16:0/16:1(9Z)/19:0cycv8c/19:0cycv8c) (PW001337); phospholipid biosynthesis CL(16:0/17:0cycw7c/14:0/16:0) (PW001338); phospholipid biosynthesis CL(16:0/17:0cycw7c/14:0/17:0cycw7c) (PW001339); phospholipid biosynthesis CL(16:0/17:0cycw7c/16:0/14:0) (PW001342); phospholipid biosynthesis CL(16:0/17:0cycw7c/16:0/17:0cycw7c) (PW001343); phospholipid biosynthesis CL(16:0/17:0cycw7c/16:1(9Z)/16:1(9Z)) (PW001344); phospholipid biosynthesis CL(16:0/17:0cycw7c/16:1(9Z)/17:0cycw7c) (PW001345); phospholipid biosynthesis CL(16:0/17:0cycw7c/17:0cycw7c/14:0) (PW001346); phospholipid biosynthesis CL(16:0/17:0cycw7c/17:0cycw7c/16:1(9Z)) (PW001347); phospholipid biosynthesis CL(16:0/17:0cycw7c/17:0cycw7c/17:0cycw7c) (PW001351); phospholipid biosynthesis CL(16:0/17:0cycw7c/17:0cycw7c/18:1(9Z)) (PW001348); phospholipid biosynthesis CL(16:0/17:0cycw7c/17:0cycw7c/19:0cycv8c) (PW001349); phospholipid biosynthesis CL(16:0/17:0cycw7c/18:1(9Z)/17:0cycw7c) (PW001350); phospholipid biosynthesis CL(16:0/17:0cycw7c/18:1(9Z)/18:1(9Z)) (PW001352); phospholipid biosynthesis CL(16:0/17:0cycw7c/19:0cycv8c/17:0cycw7c) (PW001353); phospholipid biosynthesis CL(16:0/17:0cycw7c/19:0cycv8c/19:0cycv8c) (PW001354); phospholipid biosynthesis CL(16:0/18:1(9Z)/14:0/14:0) (PW001355); phospholipid biosynthesis CL(16:0/18:1(9Z)/14:0/16:0) (PW001356); phospholipid biosynthesis CL(16:0/18:1(9Z)/14:0/18:1(9Z)) (PW001357); phospholipid biosynthesis CL(16:0/18:1(9Z)/16:0/14:0) (PW001358); phospholipid biosynthesis CL(16:0/18:1(9Z)/16:0/17:0cycw7c) (PW001359); phospholipid biosynthesis CL(16:0/18:1(9Z)/16:0/18:1(9Z)) (PW001360); phospholipid biosynthesis CL(16:0/18:1(9Z)/16:0/19:0cycv8c) (PW001361); phospholipid biosynthesis CL(16:0/18:1(9Z)/16:1(9Z)/16:1(9Z)) (PW001362); phospholipid biosynthesis CL(16:0/18:1(9Z)/16:1(9Z)/18:1(9Z)) (PW001363); phospholipid biosynthesis CL(16:0/18:1(9Z)/17:0cycw7c/16:0) (PW001364); phospholipid biosynthesis CL(16:0/18:1(9Z)/17:0cycw7c/17:0cycw7c) (PW001365); phospholipid biosynthesis CL(16:0/18:1(9Z)/17:0cycw7c/18:1(9Z)) (PW001366); phospholipid biosynthesis CL(16:0/18:1(9Z)/18:1(9Z)/14:0) (PW001367); phospholipid biosynthesis CL(16:0/18:1(9Z)/18:1(9Z)/16:0) (PW001368); phospholipid biosynthesis CL(16:0/18:1(9Z)/18:1(9Z)/16:1(9Z)) (PW001369); phospholipid biosynthesis CL(16:0/18:1(9Z)/18:1(9Z)/17:0cycw7c) (PW001370); phospholipid biosynthesis CL(16:0/18:1(9Z)/18:1(9Z)/18:1(9Z)) (PW001371); phospholipid biosynthesis CL(16:0/18:1(9Z)/18:1(9Z)/19:0cycv8c) (PW001378); phospholipid biosynthesis CL(16:0/18:1(9Z)/19:0cycv8c/16:0) (PW001379); phospholipid biosynthesis CL(16:0/18:1(9Z)/19:0cycv8c/18:1(9Z)) (PW001380); phospholipid biosynthesis CL(16:0/18:1(9Z)/19:0cycv8c/19:0cycv8c) (PW001381); phospholipid biosynthesis CL(16:0/19:0cycv8c/14:0/14:0) (PW001382); phospholipid biosynthesis CL(16:0/19:0cycv8c/14:0/16:0) (PW001389); phospholipid biosynthesis CL(16:0/19:0cycv8c/14:0/19:0cycv8c) (PW001390); phospholipid biosynthesis CL(16:0/19:0cycv8c/16:0/14:0) (PW001391); phospholipid biosynthesis CL(16:0/19:0cycv8c/16:0/17:0cycw7c) (PW001392); phospholipid biosynthesis CL(16:0/19:0cycv8c/16:1(9Z)/16:1(9Z)) (PW001393); phospholipid biosynthesis CL(16:0/19:0cycv8c/16:1(9Z)/19:0cycv8c) (PW001398); phospholipid biosynthesis CL(16:0/19:0cycv8c/17:0cycw7c/16:0) (PW001399); phospholipid biosynthesis CL(16:0/19:0cycv8c/17:0cycw7c/17:0cycw7c) (PW001400); phospholipid biosynthesis CL(16:0/19:0cycv8c/17:0cycw7c/19:0cycv8c) (PW001401); phospholipid biosynthesis CL(16:0/19:0cycv8c/18:1(9Z)/18:1(9Z)) (PW001402); phospholipid biosynthesis CL(16:0/19:0cycv8c/18:1(9Z)/19:0cycv8c) (PW001409); phospholipid biosynthesis CL(16:0/19:0cycv8c/19:0cycv8c/14:0) (PW001410); phospholipid biosynthesis CL(16:0/19:0cycv8c/19:0cycv8c/16:1(9Z)) (PW001411); phospholipid biosynthesis CL(16:0/19:0cycv8c/19:0cycv8c/17:0cycw7c) (PW001412); phospholipid biosynthesis CL(16:0/19:0cycv8c/19:0cycv8c/18:1(9Z)) (PW001413); phospholipid biosynthesis CL(16:1(9Z)/14:0/14:0/16:1(9Z)) (PW001416); phospholipid biosynthesis CL(16:1(9Z)/14:0/14:0/18:1(9Z)) (PW001417); phospholipid biosynthesis CL(16:1(9Z)/14:0/14:0/19:0cycv8c) (PW001418); phospholipid biosynthesis CL(16:1(9Z)/14:0/16:1(9Z)/14:0) (PW001419); phospholipid biosynthesis CL(16:1(9Z)/14:0/17:0cycw7c/17:0cycw7c) (PW001421); phospholipid biosynthesis CL(16:1(9Z)/14:0/18:1(9Z)/14:0) (PW001425); phospholipid biosynthesis CL(16:1(9Z)/14:0/18:1(9Z)/18:1(9Z)) (PW001427); phospholipid biosynthesis CL(16:1(9Z)/14:0/19:0cycv8c/14:0) (PW001429); phospholipid biosynthesis CL(16:1(9Z)/14:0/19:0cycv8c/19:0cycv8c) (PW001430); phospholipid biosynthesis CL(16:1(9Z)/15:0cyclo/14:0/15:0cyclo) (PW001431); phospholipid biosynthesis CL(16:1(9Z)/15:0cyclo/14:0/16:1(9Z)) (PW001437); phospholipid biosynthesis CL(16:1(9Z)/15:0cyclo/15:0cyclo/14:0) ) (PW001724); phospholipid biosynthesis CL(16:1(9Z)/15:0cyclo/15:0cyclo/17:0cycw7c) (PW001440); phospholipid biosynthesis CL(16:1(9Z)/15:0cyclo/15:0cyclo/18:1(9Z)) (PW001441); phospholipid biosynthesis CL(16:1(9Z)/15:0cyclo/15:0cyclo/19:0cycv8c) (PW001442); phospholipid biosynthesis CL(16:1(9Z)/15:0cyclo/16:0/16:1(9Z)) (PW001449); phospholipid biosynthesis CL(16:1(9Z)/15:0cyclo/16:1(9Z)/14:0) (PW001450); phospholipid biosynthesis CL(16:1(9Z)/15:0cyclo/16:1(9Z)/15:0cyclo) (PW001451); phospholipid biosynthesis CL(16:1(9Z)/15:0cyclo/16:1(9Z)/16:0) (PW001452); phospholipid biosynthesis CL(16:1(9Z)/15:0cyclo/16:1(9Z)/16:1(9Z)) (PW001453); phospholipid biosynthesis CL(16:1(9Z)/15:0cyclo/16:1(9Z)/18:1(9Z)) (PW001455); phospholipid biosynthesis CL(16:1(9Z)/15:0cyclo/16:1(9Z)/19:0cycv8c) (PW001456); phospholipid biosynthesis CL(16:1(9Z)/15:0cyclo/17:0cycw7c/15:0cyclo) (PW001457); phospholipid biosynthesis CL(16:1(9Z)/15:0cyclo/17:0cycw7c/16:1(9Z)) (PW001458); phospholipid biosynthesis CL(16:1(9Z)/15:0cyclo/17:0cycw7c/17:0cycw7c) (PW001459); phospholipid biosynthesis CL(16:1(9Z)/15:0cyclo/18:1(9Z)/15:0cyclo) (PW001460); phospholipid biosynthesis CL(16:1(9Z)/15:0cyclo/18:1(9Z)/16:1(9Z)) (PW001461); phospholipid biosynthesis CL(16:1(9Z)/15:0cyclo/18:1(9Z)/18:1(9Z)) (PW001462); phospholipid biosynthesis CL(16:1(9Z)/15:0cyclo/19:0cycv8c/15:0cyclo) (PW001463); phospholipid biosynthesis CL(16:1(9Z)/15:0cyclo/19:0cycv8c/16:1(9Z)) (PW001468); phospholipid biosynthesis CL(16:1(9Z)/15:0cyclo/19:0cycv8c/19:0cycv8c) (PW001469); phospholipid biosynthesis CL(16:1(9Z)/16:0/14:0/14:0) (PW001470); phospholipid biosynthesis CL(16:1(9Z)/16:0/14:0/16:0) (PW001471); phospholipid biosynthesis CL(16:1(9Z)/16:0/14:0/16:1(9Z)) (PW001472); phospholipid biosynthesis CL(16:1(9Z)/16:0/16:0/14:0) (PW001477); phospholipid biosynthesis CL(16:1(9Z)/16:0/16:0/17:0cycw7c) (PW001478)

Protein: Phosphatidate cytidylyltransferase (cdsA, b0175, UniProt P0ABG1); also called CDP-DAG synthase, CDP-DG synthase, CDP-diacylglycerol synthase, CDS, CDP-diglyceride pyrophosphorylase, CDP-diglyceride synthase, CTP:phosphatidate cytidylyltransferase (part 3 of 3)